Pathway figure: Runx2-deficient cells exhibit suppression of genes by insulin at multiple stages of the signaling pathway
Paper: Runx2 Regulates the Gene Network Associated with Insulin Signaling and Energy Homeostasis. Mitra Adhami, et al. Cells Tissues Organs. 2011 Aug;194(2-4):232-237. PMC3178084, F2
Text mining of the figure suggests these Homo sapiens genes: IGF1R, LDLR, GRB2, SOS1, SREBF1, EBP, RUNX2

Caption: Runx2-deficient cells exhibit suppression of genes by insulin at multiple stages of the signaling pathway. Proteins at different stages of the pathway from the receptor, transducer, nuclear effecter, and target gene are shown. Expressions of respective genes are downregulated upon addition of insulin to Runx2-null cells (indicated by red arrows), while insulin robustly induces these genes in 3T3-L1 cells (indicated by green arrows).
